tyrosine-protein kinase Srms
KEGG ortholog K08895
Symbol: SRMS
EC: 2.7.10.2

## Functional classification
  KEGG Orthology (KO) > Brite Hierarchies > Protein families: metabolism > Protein kinases
  Enzymes > 2. Transferases > 2.7  Transferring phosphorus-containing groups > 2.7.10  Protein-tyrosine kinases > 2.7.10.2  non-specific protein-tyrosine kinase
  Protein kinases > Non-receptor tyrosine kinases > SRC family

## Genes in model organisms
  Homo sapiens (human): SRMS
  Mus musculus (house mouse): Srms
  Rattus norvegicus (rat): Srms
  Danio rerio (zebrafish): srms

## Cross-references
  GO: 0004715

## References
  Goel RK et al. The unique N-terminal region of SRMS regulates enzymatic activity and phosphorylation of its novel substrate docking protein 1. FEBS J 280:4539-59 (2013) doi:10.1111/febs.12420
